PAK4 (Homo sapiens): relations recorded in HumanCyc
These relations were computed from reaction records, so a cited paper may support only one of the underlying steps.

PAK4 catalyses a step that follows the step catalysed by OGA [PMID 11788610].